# dTDP-madurosamine
KEGG compound C21363
Also called: dTDP-4-amino-3-methyl-4-deoxy-alpha-D-ribopyranose

Properties:
  Formula: C16H27N3O14P2
  Exact mass: 547.0968
  Mol weight: 547.34

Reactions:
  dTDP-3-methyl-4-oxo-alpha-D-ribopyranose <=> dTDP-madurosamine (R11467)

Pathways:
  Polyketide sugar unit biosynthesis (map00523)
  Biosynthesis of enediyne antibiotics (map01059)
  Biosynthesis of secondary metabolites (map01110)

Cross-references:
  PubChem: 328082925
